A lipid-related gene of Arabidopsis thaliana (LIPID MAPS Proteome Database).

EC Number: 2.3.1.158
Catalytic Activity: Phospholipid + 1,2-diacylglycerol = lysophospholipid + triacylglycerol.
Similarity: Belongs to the AB hydrolase superfamily. Lipase family. {ECO:0000305}.
Subcellular Location: Membrane {ECO:0000305}; Single-pass membrane protein {ECO:0000305}.
KEGG pathways: Glycerolipid metabolism
BioCyc pathways: triacylglycerol biosynthesis
GO function: O-acyltransferase activity (IEA); phospholipid:diacylglycerol acyltransferase activity (IEA)
GO process: glycerol metabolic process (IEA); lipid metabolic process (IEA)
GO component: integral component of membrane (IEA)
Domains: Alpha/Beta hydrolase fold; Lecithin:cholesterol/phospholipid:diacylglycerol acyltransferase

The entry described above is AT3G44830, putative phospholipid:diacylglycerol acyltransferase 2 (Arabidopsis thaliana).